MNXR157421: Isomerization Trans (C12:2), Mitochondrial

Reaction: Trans3,6Dodecadienoyl Coenzyme A (MNXM1106028) = Trans2,6Dodecadienoyl Coenzyme A (MNXM744902)
Not balanced or not checked.
Compounds:
- Trans3,6Dodecadienoyl Coenzyme A (MNXM1106028; biggM:tddedicoa)
- Trans2,6Dodecadienoyl Coenzyme A (MNXM744902; biggM:tddedi2coa), C33H50N7O17P3S, charge -4, SMILES CCCCC/C=C/CC/C=C/C(=O)SCCNC(=O)CCNC(=O)[C@H](O)C(C)(C)COP(=O)([O-])OP(=O)([O-])OC[C@H]1O[C@@H](N2C=NC3=C(N)N=CN=C32)[C@H](O)[C@@H]1OP(=O)([O-])[O-]

The same reaction in each source database:
- BiGG FAOXTC122m (Isomerization Trans (C12:2), Mitochondrial): Trans2,6Dodecadienoyl Coenzyme A = Trans3,6Dodecadienoyl Coenzyme A
